Relations between molecules in a Homo sapiens pathway from INOH.
Pathway Commons derived these pairs by rule from the database's reactions. Any PMIDs belong to those reactions, and may not test the pair. Where INOH names a whole class, such as kinases, every member is listed, tested or not.

Oxaloacetate is consumed under control of GOT1 [PMID 2225456, 6930651]; GOT2 [PMID 6930651, 12660328, 15849464].
Each of 2-Oxo-glutaric acid, L-glutamic acid, L-aspartic acid is consumed under control of GOT1, GOT2.
Each of Oxaloacetate, L-glutamic acid is used to produce 2-Oxo-glutaric acid, L-aspartic acid.
Each of 2-Oxo-glutaric acid, L-aspartic acid is used to produce L-glutamic acid, Oxaloacetate.
GOT1 controls production of Oxaloacetate [PMID 2225456, 6930651]; 2-Oxo-glutaric acid, L-aspartic acid, L-glutamic acid.
GOT2 controls production of Oxaloacetate [PMID 6930651]; 2-Oxo-glutaric acid, L-aspartic acid, L-glutamic acid.
Oxaloacetate reacts with L-glutamic acid.
2-Oxo-glutaric acid reacts with L-aspartic acid.

Genes (2): GOT1, GOT2
Small molecules (4): 2-Oxo-glutaric acid; L-aspartic acid; L-glutamic acid; Oxaloacetate

Pathway: 2-Oxo-glutaric acid + L-Aspartic acid = L-Glutamic acid + Oxaloacetic acid ( Alanine,Aspartic acid and Asparagine metabolism )